Reaction: 2,5-dichloro-4-methyl-muconolactone = H(+) + 2,5-dichloro-3-methyl-muconate
Mass and charge balanced.

The same reaction in each source database:
- MetaCyc: 2,5-dichloro-4-methyl-muconolactone <=> 2,5-dichloro-3-methyl-muconate + H+
- ModelSEED: H+ + 2,5-dichloro-3-methyl-muconate = 2,5-dichloro-4-methyl-muconolactone

Names: RXN-10109.c; chloromuconate cycloisomerase
EC numbers: 5.5.1.7 (chloromuconate cycloisomerase)
Source identifiers: MetaCyc RXN-10109, ModelSEED rxn20861
MetaNetX MNXR116327
